Organism: Homo sapiens

Regulation collected from pathway and interaction resources:
- LIN28A (Protein lin-28 homolog A) represses transcription of [this gene product] [TransmiR; PMID 20935637, 21045151]
- LIN28B (Protein lin-28 homolog B) represses transcription of [this gene product] [TransmiR; PMID 19745602, 21482675]
- AGO2 (Protein argonaute-2) induces transcription of [this gene product] [TransmiR; PMID 19064005]
- MYC (Myc proto-oncogene protein) represses transcription of [this gene product] [TransmiR; PMID 19211792]
- POU2F1 (POU domain, class 2, transcription factor 1) induces transcription of [this gene product] [TransmiR; PMID 22135361]
- TRIM32 (E3 ubiquitin-protein ligase TRIM32) induces transcription of [this gene product] [TransmiR; PMID 19269368]

Target: hsa-let-7g
Identifier: MIMAT0000414